ModelSEED model template for Gram-positive bacteria, version 7. Each reaction is followed by the functional roles that bring it into a model.

H2O + NADP + Lysopine <=> NADPH + Pyruvate + L-Lysine + H+ (rxn00314; conditional)
H2O + O2 + L-Lysine => NH3 + H2O2 + 2-Oxo-6-aminocaproate (rxn00310; conditional)
2-Oxo-6-aminocaproate => H2O + H+ + delta1-Piperideine-2-carboxylate (rxn02916; spontaneous)
NAD + L-Pipecolate <=> NADH + 2 H+ + delta1-Piperideine-2-carboxylate (rxn01578; conditional)
  requires: Delta 1-piperideine-2-carboxylate reductase (EC 1.5.1.21)
NADP + L-Pipecolate <=> NADPH + 2 H+ + delta1-Piperideine-2-carboxylate (rxn01579; conditional)
  requires: Delta 1-piperideine-2-carboxylate reductase (EC 1.5.1.21)
H2O + NAD + Saccharopine <=> NADH + 2-Oxoglutarate + L-Lysine + H+ (rxn00510; conditional)
  requires: Saccharopine dehydrogenase [NAD+, L-lysine-forming] (EC 1.5.1.7) OR saccharopine dehydrogenase( EC:1.5.1.7 )
NADPH + O2 + L-Lysine => H2O + NADP + N6-Hydroxy-L-lysine (rxn00311; conditional)
  requires: Siderophore [Alcaligin] biosynthetic enzyme (EC 1.14.13.59) OR Siderophore [Alcaligin-like] biosynthetic enzyme (EC 1.14.13.59) OR L-lysine 6-monooxygenase [NADPH] (EC 1.14.13.59), aerobactin biosynthesis protein IucD OR L-lysine 6-monooxygenase OR Siderophore biosynthesis protein, monooxygenase
Acetyl-CoA + N6-Hydroxy-L-lysine => CoA + N6-Acetyl-N6-hydroxylysine (rxn02266; conditional)
  requires: Siderophore synthetase small component, acetyltransferase AND N6-hydroxylysine O-acetyltransferase (EC 2.3.1.102), aerobactin biosynthesis protein IucB
ATP + Citrate + N6-Acetyl-N6-hydroxylysine => PPi + AMP + 2 H+ + N1-citryl-N6-acetyl-N6-hydroxy-L-lysine (rxn39999; conditional)
  requires: N(2)-citryl-N(6)-acetyl-N(6)-hydroxylysine synthase (EC 6.3.2.38), aerobactin biosynthesis protein IucA
ATP + N6-Acetyl-N6-hydroxylysine + N1-citryl-N6-acetyl-N6-hydroxy-L-lysine => PPi + AMP + 2 H+ + Aerobactin (rxn40000; conditional)
  requires: Aerobactin synthase (EC 6.3.2.39), aerobactin biosynthesis protein IucC
H2O + NADP + Saccharopine <=> NADPH + 2-Oxoglutarate + L-Lysine + H+ (rxn00511; conditional)
  requires: Lysine ketoglutarate reductase (EC 1.5.1.8) (LOR) (LKR)
O2 + L-Lysine => H2O + CO2 + 5-Aminopentanamide (rxn00312; conditional)
  requires: Lysine 2-monooxygenase (EC 1.13.12.2)
H2O + 5-Aminopentanamide => NH3 + 5-Aminopentanoate (rxn01630; conditional)
  requires: 5-aminopentanamidase (EC 3.5.1.30)
2-Oxoglutarate + 5-Aminopentanoate <=> L-Glutamate + 5-Oxopentanoate (rxn01631; conditional)
  requires: 5-aminovalerate aminotransferase (EC 2.6.1.48)
H2O + NAD + 5-Oxopentanoate => NADH + 2 H+ + Glutarate (rxn01729; conditional)
  requires: Glutarate-semialdehyde dehydrogenase (EC 1.2.1.20) OR (Aldehyde dehydrogenase AND putative aldehyde dehydrogenase AND NAD-dependent aldehyde dehydrogenase AND aldehyde dehydrogenase family protein)
ATP + CoA + H+ + Glutarate => ADP + Phosphate + Glutaryl-CoA (rxn01730; conditional)
  requires: glutarate---CoA ligase (EC 6.2.1.6)
NAD + (S)-3-Hydroxybutyryl-CoA <=> NADH + H+ + Acetoacetyl-CoA (rxn01451; conditional)
  requires: Enoyl-CoA hydratase (EC 4.2.1.17) OR 3-hydroxyacyl-CoA dehydrogenase (EC 1.1.1.35) OR 3-hydroxyacyl-CoA dehydrogenase [fadN-fadA-fadE operon] (EC 1.1.1.35)
Butyrate + Acetoacetyl-CoA => Butyryl-CoA + Acetoacetate (rxn00994; conditional)
  requires: Butyrate-acetoacetate CoA-transferase subunit A (EC 2.8.3.9) OR Butyrate-acetoacetate CoA-transferase subunit B (EC 2.8.3.9) OR Acyl-CoA:acetate CoA-transferase, alpha subunit (EC 2.8.3.8) OR Acyl-CoA:acetate CoA-transferase, beta subunit (EC 2.8.3.8)
H2O + NAD + Saccharopine <=> NADH + L-Glutamate + H+ + 2-Aminoadipate 6-semialdehyde (rxn01662; conditional)
  requires: Saccharopine dehydrogenase (EC 1.5.1.9)
H2O + NAD + 2-Aminoadipate 6-semialdehyde => NADH + 2 H+ + L-2-Aminoadipate (rxn02226; conditional)
  requires: L-aminoadipate-semialdehyde dehydrogenase small subunit (EC 1.2.1.31) AND L-aminoadipate-semialdehyde dehydrogenase large subunit (EC 1.2.1.31)
2-Oxoglutarate + L-2-Aminoadipate <=> L-Glutamate + 2-Oxoadipate (rxn01423; conditional)
  requires: Alpha-aminoadipate aminotransferase (EC 2.6.1.39)
H2O + NADP + Saccharopine <=> NADPH + L-Glutamate + H+ + 2-Aminoadipate 6-semialdehyde (rxn01663; conditional)
  requires: Saccharopine dehydrogenase [NADP , L-glutamate-forming] (EC 1.5.1.10)
H2O + NADP + 2-Aminoadipate 6-semialdehyde => NADPH + 2 H+ + L-2-Aminoadipate (rxn02227; conditional)
  requires: L-aminoadipate-semialdehyde dehydrogenase small subunit (EC 1.2.1.31) AND L-aminoadipate-semialdehyde dehydrogenase large subunit (EC 1.2.1.31)
L-3-Aminobutyryl-CoA <=> NH3 + H+ + Crotonyl-CoA (rxn02170; conditional)
NADH + H+ + Crotonyl-CoA => NAD + Butyryl-CoA (rxn00868; conditional)
  requires: Enoyl-[acyl-carrier-protein] reductase [NADH] (EC 1.3.1.9), FabV => refractory to triclosan
H2O + NAD + 4-Trimethylammoniobutanal <=> NADH + 2 H+ + gamma-butyrobetaine (rxn02350; conditional)
O2 + 2-Oxoglutarate + gamma-butyrobetaine => CO2 + Succinate + Carnitine (rxn01727; conditional)
Glycine + 4-Trimethylammoniobutanal <=> 3-Hydroxy-N6,N6,N6-trimethyl-L-lysine (rxn02351; conditional)
GTP + 5-Hydroxylysine => GDP + 5-Phosphonooxy-L-lysine (rxn02422; conditional)
UDP-galactose + 5-Hydroxylysine <=> UDP + Procollagen 5-(D-galactosyl)-L-lysine (rxn02423; conditional)
S-Adenosyl-L-methionine + Protein lysine <=> S-Adenosyl-homocysteine + H+ + Protein N6-methyl-L-lysine (rxn06515; conditional)
S-Adenosyl-L-methionine + Protein N6-methyl-L-lysine <=> S-Adenosyl-homocysteine + H+ + Protein N6,N6-dimethyl-L-lysine (rxn06804; conditional)
S-Adenosyl-L-methionine + Protein N6,N6-dimethyl-L-lysine <=> S-Adenosyl-homocysteine + Protein N6,N6,N6-trimethyl-L-lysine (rxn06805; conditional)
Acetyl-CoA + L-Lysine => CoA + H+ + N6-Acetyl-L-lysine (rxn00316; conditional)
H2O + N6-Acetyl-L-lysine <=> Acetate + L-Lysine (rxn00318; conditional)
L-Lysine <=> D-Lysine (rxn00320; conditional)
D-Lysine <=> 2,5-Diaminohexanoate (rxn02045; conditional)
H2O + NAD + 2,5-Diaminohexanoate <=> NADH + NH3 + H+ + 2-Amino-5-oxohexanoate (rxn03204; conditional)
H2O + NADP + 2,5-Diaminohexanoate <=> NADPH + NH3 + H+ + 2-Amino-5-oxohexanoate (rxn03205; conditional)
L-Lysine <=> L-beta-Lysine (rxn00321; conditional)
  requires: Lysine 2,3-aminomutase (EC 5.4.3.2)
L-beta-Lysine <=> (3S,5S)-3,5-Diaminocaproate (rxn02344; conditional)
  requires: L-beta-lysine 5,6-aminomutase alpha subunit (EC 5.4.3.3) AND L-beta-lysine 5,6-aminomutase beta subunit (EC 5.4.3.3)
H2O + NAD + (3S,5S)-3,5-Diaminocaproate <=> NADH + NH3 + H+ + (S)-5-Amino-3-oxohexanoate (rxn02403; conditional)
L-Lysine + H+ => CO2 + Cadaverine (rxn00322; conditional)
  requires: Lysine decarboxylase, inducible (EC 4.1.1.18) OR Lysine decarboxylase 2, constitutive (EC 4.1.1.18) OR lysine decarboxylase (EC 4.1.1.18)
L-Lysine + Acetylphosphate => Phosphate + H+ + N6-Acetyl-L-lysine (rxn01186; conditional)
2-Oxoglutarate + N6-Acetyl-L-lysine <=> L-Glutamate + 2-Oxo-6-acetamidocaproate (rxn02830; conditional)
NADH + CO2 + H+ + 5-Acetamidopentanoate <=> H2O + NAD + 2-Oxo-6-acetamidocaproate (rxn02893; gapfilling)
H2O + 5-Acetamidopentanoate <=> Acetate + 5-Aminopentanoate (rxn01632; conditional)
H2O + 2-Oxo-6-acetamidocaproate <=> Acetate + 2-Oxo-6-aminocaproate (rxn02915; conditional)
O2 + L-Pipecolate => H2O2 + H+ + delta1-Piperideine-6-L-carboxylate (rxn01580; conditional)
  requires: L-pipecolate oxidase (1.5.3.7)
FAD + L-Pipecolate <=> delta1-Piperideine-6-L-carboxylate + FADH2 (rxn01581; conditional)
  requires: L-pipecolate dehydrogenase (EC 1.5.99.3)
O2 + 2-Oxoglutarate + N6,N6,N6-Trimethyl-L-lysine => CO2 + Succinate + 3-Hydroxy-N6,N6,N6-trimethyl-L-lysine (rxn02469; conditional)

Name of this pathway: Lysine degradation